Pathway figure: Signaling pathway and biological function of Rap2B, a Ras family small guanosine 5′-triphosphate-binding protein
Paper: Structure, functional regulation and signaling properties of Rap2B. DEBAO QU, et al. Oncol Lett. 2016 Apr;11(4):2339-2346. PMC4812151, F2
Candidate Homo sapiens genes, from OCR of the figure and alias matching: GIP, RAP2B, RASGRP2, MAP4K4, TNIK

Caption: Signaling pathway and biological function of Rap2B, a Ras family small guanosine 5′-triphosphate-binding protein. (A) Rap2B functions as a binary switch. (B) Specific effectors of Rap2B. (C) Rap2B regulates various cellular biological functions by interacting with specific effectors. GAP, GTPase-activating protein; SPA-1, suppressor of phyA-105 1; GTP, guanosine 5′-triphosphate; GDP, guanosine diphosphate; GEF, guanine nucleotide exchange factor; Epac, exchange protein directly activated by cyclic adenosine monophosphate; GRP, guanyl-releasing protein; RA, Ras/Rap1A-associating; MAP4K4, mitogen-activated protein kinase kinase kinase kinase 4; MINK, misshapen/NIK-related kinase; NIK, NF-κB–inducing kinase; NF-κB, nuclear factor kappa-light-chain-enhancer of activated B cells; TNIK, TRAF2 and NCK-interacting kinase; TRAF2; TNF receptor-associated factor 2; TNF, tumor necrosis factor; NCK, noncatalytic region of tyrosine kinase; RPIP9, Rap2 interacting protein 9; PARG1, PTPL1-associated RhoGAP 1; PLC, phospholipase C.
